MNXR179407: RXN-118

Reaction: Gibberellin A8 + 2-oxoglutarate + O2 = CO2 + succinate + gibberellin A8-catabolite
Not balanced or not checked.
Compounds:
- Gibberellin A8 (MNXM1364211; keggC:C03579), C19H24O7, charge 0, SMILES C=C1C[C@]23C[C@@]1(O)CC[C@H]2[C@@]12C[C@H](O)[C@H](O)[C@](C)(C(=O)O1)[C@H]2[C@@H]3C(=O)O
- 2-oxoglutarate (MNXM1368744; chebi:16810), C5H4O5, charge -2, SMILES O=C([O-])CCC(=O)C(=O)[O-]
- O2 (MNXM735438; chebi:15379), O2, charge 0, SMILES O=O
- CO2 (MNXM13; chebi:16526), CO2, charge 0, SMILES O=C=O
- succinate (MNXM25; chebi:30031), C4H4O4, charge -2, SMILES O=C([O-])CCC(=O)[O-]
- gibberellin A8-catabolite (MNXM8627; chebi:29604), C19H22O7, charge 0, SMILES C=C1C[C@]23C[C@@]1(O)CC[C@H]2C1=CC(=O)[C@H](O)[C@@](C)(C(=O)O)[C@H]1[C@@H]3C(=O)O

The same reaction in each source database:
- ModelSEED rxn30779 (RXN-118; reac_645): O2 + 2-Oxoglutarate + Gibberellin A8 = CO2 + Succinate + Gibberellin A8-catabolite
